Pathway figure: Proposed biosynthesis of 7-demethylnaphterpin and debromomarinone from THN
Paper: Total Synthesis Establishes the Biosynthetic Pathway to the Naphterpin and Marinone Natural Products. Lauren A. M. Murray, et al. Angew Chem Int Ed Engl. 2018 Aug 20;57(34):11009-11014. PMC6248334, S2
